LINC01822 (Homo sapiens): relations recorded in Comparative Toxicogenomics Database

LINC01822 is affected by benzo[a]pyrene [PMID 32234424].